Type: complex
Organism: Homo sapiens

Curated causal relations that act on it:
- 40S cytosolic small ribosomal subunit (complex: RPS17, RPSA, RPS2, RPS4Y1, RPS3, RPS12, RPS19, RPS27, RPS9, RPS5, RPS10, RPS20, RPS3A, RPS7, RPS8, RPS15A, RPS16, RPS14, RPS23, RPS18, RPS29, RPS13, RPS11, RPS4X, RPS6, RPS15, RPS24, RPS25, RPS26, RPS28, FAU, RPS27A, RPS21, RPS27L, RPS4Y2) is a component of [this complex].
  Evidence (PMID 35489072; Homo sapiens): In eukaryotes, mRNA is recruited to the 43S pre-initiation complex (43S PIC), which consists of the 40S ribosomal subunit, translation initiation factors eIF1, eIF1A, eIF3, eIF5, and a ternary complex (TC) composed of eIF2, GTP and Met-tRNAiMet. 43S PIC binds to the 5′ end of the mRNA and scans along the 5′ untranslated region (5′UTR) in the 3′ direction to find the start codon (AUG) within the context of an optimal Kozak sequence. Start codon recognition stabilizes the 48S initiation complex (48S IC), initiates dissociation of eIF1, eIF1A, eIF2 and eIF5, and promotes recruitment of the 60S ribosomal subunit to form 80S IC ready to enter the elongation cycle of protein synthesis.
- EIF1 (Eukaryotic translation initiation factor 1) is a component of [this complex].
  Evidence (PMID 35489072; Homo sapiens): In eukaryotes, mRNA is recruited to the 43S pre-initiation complex (43S PIC), which consists of the 40S ribosomal subunit, translation initiation factors eIF1, eIF1A, eIF3, eIF5, and a ternary complex (TC) composed of eIF2, GTP and Met-tRNAiMet. 43S PIC binds to the 5′ end of the mRNA and scans along the 5′ untranslated region (5′UTR) in the 3′ direction to find the start codon (AUG) within the context of an optimal Kozak sequence. Start codon recognition stabilizes the 48S initiation complex (48S IC), initiates dissociation of eIF1, eIF1A, eIF2 and eIF5, and promotes recruitment of the 60S ribosomal subunit to form 80S IC ready to enter the elongation cycle of protein synthesis.
- EIF3_complex (complex: EIF3F, EIF3D, EIF3H, EIF3G, EIF3J, EIF3B, EIF3E, EIF3I, EIF3A, EIF3M, EIF3C, EIF3K, EIF3L) is a component of [this complex].
  Evidence (PMID 35489072; Homo sapiens): In eukaryotes, mRNA is recruited to the 43S pre-initiation complex (43S PIC), which consists of the 40S ribosomal subunit, translation initiation factors eIF1, eIF1A, eIF3, eIF5, and a ternary complex (TC) composed of eIF2, GTP and Met-tRNAiMet. 43S PIC binds to the 5′ end of the mRNA and scans along the 5′ untranslated region (5′UTR) in the 3′ direction to find the start codon (AUG) within the context of an optimal Kozak sequence. Start codon recognition stabilizes the 48S initiation complex (48S IC), initiates dissociation of eIF1, eIF1A, eIF2 and eIF5, and promotes recruitment of the 60S ribosomal subunit to form 80S IC ready to enter the elongation cycle of protein synthesis.
- EIF5 (Eukaryotic translation initiation factor 5) is a component of [this complex].
  Evidence (PMID 35489072; Homo sapiens): In eukaryotes, mRNA is recruited to the 43S pre-initiation complex (43S PIC), which consists of the 40S ribosomal subunit, translation initiation factors eIF1, eIF1A, eIF3, eIF5, and a ternary complex (TC) composed of eIF2, GTP and Met-tRNAiMet. 43S PIC binds to the 5′ end of the mRNA and scans along the 5′ untranslated region (5′UTR) in the 3′ direction to find the start codon (AUG) within the context of an optimal Kozak sequence. Start codon recognition stabilizes the 48S initiation complex (48S IC), initiates dissociation of eIF1, eIF1A, eIF2 and eIF5, and promotes recruitment of the 60S ribosomal subunit to form 80S IC ready to enter the elongation cycle of protein synthesis.
- Ternary_GTP_eIF2_tRNA_complex (complex: GTP, Met-tRNA(Met), EIF2S1, EIF2S2, EIF2S3) is a component of [this complex].
  Evidence (PMID 35489072; Homo sapiens): In eukaryotes, mRNA is recruited to the 43S pre-initiation complex (43S PIC), which consists of the 40S ribosomal subunit, translation initiation factors eIF1, eIF1A, eIF3, eIF5, and a ternary complex (TC) composed of eIF2, GTP and Met-tRNAiMet. 43S PIC binds to the 5′ end of the mRNA and scans along the 5′ untranslated region (5′UTR) in the 3′ direction to find the start codon (AUG) within the context of an optimal Kozak sequence. Start codon recognition stabilizes the 48S initiation complex (48S IC), initiates dissociation of eIF1, eIF1A, eIF2 and eIF5, and promotes recruitment of the 60S ribosomal subunit to form 80S IC ready to enter the elongation cycle of protein synthesis.

Regulated entity: 43S_pre_initiation_complex
Identifier: SIGNOR-C453
Members: EIF1, EIF5, 40S cytosolic small ribosomal subunit, EIF3_complex, Ternary_GTP_eIF2_tRNA_complex